# BaeR regulon

Organism: Escherichia coli K-12 MG1655
Source: RegulonDB 14.5
Regulator type: transcription factor
Targets: 9 genes (9 activated, 0 repressed, 0 both)
Site symmetry: inverted-repeat
Sequences: binding site in capitals, flanks in lower case

BaeR (bacterial adaptive response, response-regulator ) has been shown to regulate directly genes involved in drug resistance and indirectly appears to regulate genes involved in several cellular processes, such as flagellum biosynthesis, chemotaxis, and maltose transport . BaeR belongs to the BaeS/BaeR two-component system . Both genes, baeR, encoding the response regulator, and baeS, encoding the sensor kinase, are located at the end of the operon (mdtABCD-baeSR) regulated by BaeR . It has been suggested that BaeS senses envelope disorder . Indole and zinc have been used as inducers of this disorder.

Regulated transcription units and genes:
- ycaC: ycaC, putative hydrolase YcaC
    activator when phosphorylated; weak evidence (a person inferred or reviewed a computer inference of sequence function based on similarity to a consensus sequence.; gene expression analysis). PMID 15716448
- acrD (promoter acrDp2, sigma54): acrD, multidrug efflux pump RND permease AcrD
    activator when phosphorylated, site acattaactcCTTTTTTTCTCCACGATTGGctcgtacctt at -36.5 from the transcription start; strong evidence (binding of purified proteins; inferred by curator; gene expression analysis). PMID 15686558
- mdtABCD-baeSR (promoter mdtAp, sigma38): mdtA, multidrug efflux pump membrane fusion protein MdtA; mdtB, multidrug efflux pump RND permease subunit MdtB; mdtC, multidrug efflux pump RND permease subunit MdtC; mdtD, putative multidrug efflux pump MdtD; baeS, sensor histidine kinase BaeS; baeR, DNA-binding transcriptional activator BaeR
    activator when phosphorylated, site cataattcctCCATTTTTCTCCCTTATTGGctggctacac at -27.5 from the transcription start; strong evidence (binding of purified proteins; automated inference based on similarity to consensus sequences; gene expression analysis). PMID 12107133, 15686558, 15716448, 12107134
- spy (promoter spyp, sigma70): spy, ATP-independent periplasmic chaperone
    activator when phosphorylated, site atcaaattttCTTTTTTTCTCCATAATTGGcgcaaaagtg at -86.5 from the transcription start; strong evidence (automated inference based on similarity to consensus sequences; a person inferred or reviewed a computer inference of sequence function based on similarity to a consensus sequence.; binding of purified proteins; gene expression analysis). PMID 12354228, 15716448, 17884222
    activator when phosphorylated, site ccagtcatccGGTATAGTTCTTCATAATCTctgcaaaatc at -157.5 from the transcription start; strong evidence (a person inferred or reviewed a computer inference of sequence function based on similarity to a consensus sequence.; binding of purified proteins; inferred by curator). PMID 17884222

Encoded by: baeR
Also called: BaeR; BaeR response regulator
Active forms: DNA-binding transcriptional activator BaeR-phosphorylated
